(2-(2',3'-dihydrobenzo(1,4)dioxin-6'-yl)-2-hydroxy-1-pyrrolidin-1-ylmethylethyl)nonanoic acid amide
Chlorocebus aethiops, Comparative Toxicogenomics Database, MeSH C520404

Effects on cell and tissue processes:
- (2-(2',3'-dihydrobenzo(1,4)dioxin-6'-yl)-2-hydroxy-1-pyrrolidin-1-ylmethylethyl)nonanoic acid amide results in increased negative regulation of viral translation, in Vero Cells (PMID 33639165)
- (2-(2',3'-dihydrobenzo(1,4)dioxin-6'-yl)-2-hydroxy-1-pyrrolidin-1-ylmethylethyl)nonanoic acid amide results in increased suppression of viral release by host, in Vero Cells (PMID 33639165)
- (2-(2',3'-dihydrobenzo(1,4)dioxin-6'-yl)-2-hydroxy-1-pyrrolidin-1-ylmethylethyl)nonanoic acid amide results in decreased viral release from host cell by cytolysis, in Vero Cells (PMID 33639165)
